1-O-coumaroyl-beta-D-glucose (cpd25373) in ModelSEED biochemistry

formula C15H18O8, charge 0, mass 326.0; SMILES O=C(/C=C/c1ccc(O)cc1)O[C@@H]1O[C@H](CO)[C@@H](O)[C@H](O)[C@H]1O; InChIKey DSNCQKUYZOSARM-QVLXMGEUSA-N

Synonyms: 1-O-(4-coumaroyl)-beta-D-glucose; 1-O-(4-coumaroyl)-beta-D-glucoside; 1-O-(4-hydroxycinnamoyl)-beta-D-glucose; 1-O-coumaroyl-beta-D-glucoside

MetaCyc CPD-8674

Formed in:
- UDP-glucose + 4-Coumarate <=> UDP + 1-O-coumaroyl-beta-D-glucose (rxn57704)
Consumed in:
- Amaranthin + 1-O-coumaroyl-beta-D-glucose <=> beta-D-Glucose + 4-coumaroylamaranthin (rxn24960, EC 2.3.1.-)
- Ternatin C5 + 1-O-coumaroyl-beta-D-glucose <=> D-Glucose + H+ + ternatin C3 (rxn41225)
- meso-Tartrate + 1-O-coumaroyl-beta-D-glucose <=> D-Glucose + (2R,3S)-trans-coutarate (rxn42486)
- Betanin + 1-O-coumaroyl-beta-D-glucose <=> D-Glucose + lampranthin I (rxn42939)
- 1-O-coumaroyl-beta-D-glucose + cyanidin 3-O-(6-O-beta-D-glucosyl-2-O-beta-D-xylosyl-beta-D-galactoside) <=> D-Glucose + H+ + cyanidin O-O-[6-O-(6-O-4-hydroxycinnamoyl-beta-D-glucosyl)-2-O-beta-D-xylosyl-beta-D-galactoside] (rxn45635)
- Amaranthin + 1-O-coumaroyl-beta-D-glucose <=> D-Glucose + 4-coumaroylamaranthin (rxn47641)